Curated chemical-gene interactions, Comparative Toxicogenomics Database
Organism: Mus musculus

The compound results in increased expression of mRNA:
- Htr1a, Htr2a, Htr2b, Slc6a4 (PMID 21083617)

The compound results in increased expression of:
- Il1b, Il6, Tnf (PMID 15302781)

The compound results in increased activity of protein:
- Akt1 (PMID 22975078)
- Htr3a (PMID 12681521)

The compound results in decreased expression of mRNA:
- Enam, Mmp20 (PMID 21083617)

The compound affects the expression of mRNA:
- Htr2c (PMID 21083617)

The compound affects the localization of protein alternative form:
- Htr3a (PMID 17436349)

The compound results in decreased phosphorylation of protein:
- Ppp1r1b (PMID 11880652)

The compound results in increased phosphorylation of protein:
- Ppp1r1b (PMID 11880652)

Interactions in context:
- the compound analog inhibits the reaction [Scopolamine results in increased activity of ACHE protein] (PMID 26408985)
- Ketanserin inhibits the reaction [the compound results in increased activity of AKT1 protein] (PMID 22975078)
- [Ketanserin inhibits the reaction [the compound results in increased activity of AKT1 protein]] promotes the reaction [the compound inhibits the reaction [IRS1 protein binds to YWHAB protein]] (PMID 22975078)
- [[Ketanserin inhibits the reaction [the compound results in increased activity of AKT1 protein]] promotes the reaction [the compound inhibits the reaction [IRS1 protein binds to YWHAB protein]]] which results in increased ubiquitination of and results in increased degradation of IRS1 protein (PMID 22975078)
- [sarpogrelate results in increased activity of AKT1 protein] inhibits the reaction [the compound results in increased ubiquitination of and results in increased degradation of IRS1 protein] (PMID 22975078)
- the compound analog inhibits the reaction [Scopolamine results in decreased expression of BDNF protein] (PMID 26408985)
- the compound analog inhibits the reaction [Scopolamine results in decreased activity of CHAT protein] (PMID 26408985)
- the compound inhibits the reaction [Dextran Sulfate results in increased expression of CNR1 protein] (PMID 30611738)
- the compound analog inhibits the reaction [Scopolamine results in decreased phosphorylation of CREB1 protein] (PMID 26408985)
- DBH protein promotes the reaction [Citalopram results in increased abundance of the compound] (PMID 15148402)
- DBH protein promotes the reaction [Fluoxetine results in increased abundance of the compound] (PMID 15148402)
- EN2 protein affects the abundance of the compound (PMID 16935268)
- EN2 protein affects the abundance of the compound metabolite (PMID 16935268)
- [the compound co-treated with Dextran Sulfate] results in decreased expression of FAAH protein (PMID 30611738)
- GLA protein affects the susceptibility to the compound (PMID 18565198)
- [Bile Acids and Salts binds to and results in increased activity of GPBAR1 protein] which results in increased secretion of the compound (PMID 23041323)
- the compound analog inhibits the reaction [Scopolamine results in decreased activity of GSR protein] (PMID 26408985)
- HTR2A protein affects the reaction [the compound affects the phosphorylation of PPP1R1B protein] (PMID 11880652)
- 1,1,1-trichloroethane promotes the reaction [the compound results in increased activity of HTR3A protein] (PMID 12681521)
- Toluene promotes the reaction [the compound results in increased activity of HTR3A protein] (PMID 12681521)
- Trichloroethylene promotes the reaction [the compound results in increased activity of HTR3A protein] (PMID 12681521)
- HTR4 protein affects the reaction [the compound affects the phosphorylation of PPP1R1B protein] (PMID 11880652)
- HTR6 protein affects the reaction [the compound affects the phosphorylation of PPP1R1B protein] (PMID 11880652)
- the compound promotes the reaction [HTR6 protein results in increased abundance of Cyclic AMP] (PMID 11406289)
- IL13 protein affects the susceptibility to the compound (PMID 12370375)
- anandamide inhibits the reaction [the compound promotes the reaction [Dextran Sulfate results in increased expression of IL1B protein]] (PMID 30611738)
- glyceryl 2-arachidonate inhibits the reaction [the compound promotes the reaction [Dextran Sulfate results in increased expression of IL1B protein]] (PMID 30611738)
- GR 113808 inhibits the reaction [the compound promotes the reaction [Dextran Sulfate results in increased expression of IL1B protein]] (PMID 30611738)
- Granisetron inhibits the reaction [the compound promotes the reaction [Dextran Sulfate results in increased expression of IL1B protein]] (PMID 30611738)
- the compound promotes the reaction [Dextran Sulfate results in increased expression of IL1B protein] (PMID 30611738)
- IL4 protein affects the susceptibility to the compound (PMID 12370375)
- anandamide inhibits the reaction [the compound promotes the reaction [Dextran Sulfate results in increased expression of IL6 protein]] (PMID 30611738)
- glyceryl 2-arachidonate inhibits the reaction [the compound promotes the reaction [Dextran Sulfate results in increased expression of IL6 protein]] (PMID 30611738)
- GR 113808 inhibits the reaction [the compound promotes the reaction [Dextran Sulfate results in increased expression of IL6 protein]] (PMID 30611738)
- Granisetron inhibits the reaction [the compound promotes the reaction [Dextran Sulfate results in increased expression of IL6 protein]] (PMID 30611738)
- the compound promotes the reaction [Dextran Sulfate results in increased expression of IL6 protein] (PMID 30611738)
- the compound affects the localization of and results in increased ubiquitination of and results in increased degradation of IRS1 protein (PMID 22975078)
- the compound inhibits the reaction [IRS1 protein binds to YWHAB protein] (PMID 22975078)
- ITGA2 protein promotes the reaction [[Dinoprostone co-treated with the compound] results in increased import of Calcium] (PMID 18234883)
- TRPV4 protein promotes the reaction [ITGA2 protein promotes the reaction [[Dinoprostone co-treated with the compound] results in increased import of Calcium]] (PMID 18234883)
- Luteolin inhibits the reaction [MAOA protein results in increased metabolism of the compound] (PMID 23009399)
- Luteolin inhibits the reaction [[MAOA protein results in increased metabolism of the compound] which results in increased abundance of hydroxyindoleacetaldehyde] (PMID 23009399)
- MAOA mutant form results in increased abundance of the compound (PMID 11834493)
- MAOA protein results in increased metabolism of the compound (PMID 23009399)
- [MAOA protein results in increased metabolism of the compound] which results in increased abundance of hydroxyindoleacetaldehyde (PMID 23009399)
- Quercetin inhibits the reaction [MAOA protein results in increased metabolism of the compound] (PMID 23009399)
- Quercetin inhibits the reaction [[MAOA protein results in increased metabolism of the compound] which results in increased abundance of hydroxyindoleacetaldehyde] (PMID 23009399)
- MAOB mutant form results in increased abundance of the compound (PMID 11834493)
- glyceryl 2-arachidonate inhibits the reaction [the compound promotes the reaction [Dextran Sulfate results in increased activity of MPO protein]] (PMID 30611738)
- GR 113808 inhibits the reaction [the compound promotes the reaction [Dextran Sulfate results in increased activity of MPO protein]] (PMID 30611738)
- Granisetron inhibits the reaction [the compound promotes the reaction [Dextran Sulfate results in increased activity of MPO protein]] (PMID 30611738)
- the compound promotes the reaction [Dextran Sulfate results in increased activity of MPO protein] (PMID 30611738)
- [MT1 gene mutant form co-treated with MT2 gene mutant form] results in increased abundance of the compound (PMID 18226494)
- GR 113808 inhibits the reaction [the compound promotes the reaction [Dextran Sulfate results in decreased expression of NAPEPLD protein]] (PMID 30611738)
- Granisetron inhibits the reaction [the compound promotes the reaction [Dextran Sulfate results in decreased expression of NAPEPLD protein]] (PMID 30611738)
- the compound promotes the reaction [Dextran Sulfate results in decreased expression of NAPEPLD protein] (PMID 30611738)
- the compound analog inhibits the reaction [Scopolamine results in increased expression of NOS2 protein] (PMID 26408985)
- the compound analog inhibits the reaction [Scopolamine results in decreased expression of NQO1 protein] (PMID 26408985)
- OTC gene mutant form affects the metabolism of the compound (PMID 3374991)
- Sodium Benzoate affects the reaction [OTC gene mutant form affects the metabolism of the compound] (PMID 3374991)
- OXT protein results in increased secretion of the compound (PMID 19228979)
- 1-(6-((3-methoxyestra-1,3,5(10)-trien-17-yl)amino)hexyl)-1H-pyrrole-2,5-dione inhibits the reaction [the compound results in increased phosphorylation of PPP1R1B protein] (PMID 11880652)
- 2-methoxy-4-amino-5-chlorobenzoic acid 2-(diethylamino)ethyl ester inhibits the reaction [the compound results in decreased phosphorylation of PPP1R1B protein] (PMID 11880652)
- 2-methoxy-4-amino-5-chlorobenzoic acid 2-(diethylamino)ethyl ester inhibits the reaction [the compound results in increased phosphorylation of PPP1R1B protein] (PMID 11880652)
- Clozapine inhibits the reaction [the compound results in decreased phosphorylation of PPP1R1B protein] (PMID 11880652)
- Clozapine inhibits the reaction [the compound results in increased phosphorylation of PPP1R1B protein] (PMID 11880652)
- Ketanserin inhibits the reaction [the compound results in increased phosphorylation of PPP1R1B protein] (PMID 11880652)
- Quinpirole affects the reaction [the compound results in decreased phosphorylation of PPP1R1B protein] (PMID 11880652)
- Quinpirole affects the reaction [the compound results in increased phosphorylation of PPP1R1B protein] (PMID 11880652)
- Ro 4-6790 inhibits the reaction [the compound results in decreased phosphorylation of PPP1R1B protein] (PMID 11880652)
- Ro 4-6790 inhibits the reaction [the compound results in increased phosphorylation of PPP1R1B protein] (PMID 11880652)
- SK&F 82958 promotes the reaction [the compound results in decreased phosphorylation of PPP1R1B protein] (PMID 11880652)
- SK&F 82958 promotes the reaction [the compound results in increased phosphorylation of PPP1R1B protein] (PMID 11880652)
- the compound analog inhibits the reaction [Scopolamine results in increased expression of PTGS2 protein] (PMID 26408985)
- Rosuvastatin Calcium inhibits the reaction [[TGFB1 protein co-treated with the compound] results in increased secretion of SERPINE2 protein] (PMID 27097221)
- sarpogrelate inhibits the reaction [[TGFB1 protein co-treated with the compound] results in increased expression of SERPINE2 mRNA] (PMID 24107419, 27097221)
- sarpogrelate inhibits the reaction [[TGFB1 protein co-treated with the compound] results in increased secretion of SERPINE2 protein] (PMID 27097221)
- [TGFB1 protein co-treated with the compound] results in increased expression of SERPINE2 mRNA (PMID 24107419, 27097221)
- [TGFB1 protein co-treated with the compound] results in increased secretion of SERPINE2 protein (PMID 27097221)
- SLC6A4 protein results in increased uptake of the compound (PMID 15972295)
- SULT1A1 protein results in increased sulfation of the compound (PMID 11181495)
- anandamide inhibits the reaction [[the compound co-treated with Dextran Sulfate] results in increased expression of TNF protein] (PMID 30611738)
- glyceryl 2-arachidonate inhibits the reaction [[the compound co-treated with Dextran Sulfate] results in increased expression of TNF protein] (PMID 30611738)
- [the compound co-treated with Dextran Sulfate] results in increased expression of TNF protein (PMID 30611738)
- Granisetron inhibits the reaction [the compound inhibits the reaction [Dextran Sulfate results in increased expression of TPH1 protein]] (PMID 30611738)
- the compound inhibits the reaction [Dextran Sulfate results in increased expression of TPH1 protein] (PMID 30611738)
- TPH1 protein results in increased chemical synthesis of the compound (PMID 18506000)
- TPH2 protein affects the abundance of the compound (PMID 20722968)

Effects on cell and tissue processes:
- the compound inhibits the reaction [methylmercuric chloride results in increased cell death], in Cerebral Cortex, Neurons, Cells, Cultured (PMID 30075218)
- the compound results in increased cell population proliferation, in Fibroblasts (PMID 99848)
- the compound results in increased cell population proliferation, in L Cells (PMID 99848)
- Granisetron inhibits the reaction [the compound results in decreased eating behavior] (PMID 30336258)
- the compound results in decreased eating behavior (PMID 30336258)
- the compound analog inhibits the reaction [Scopolamine results in decreased glutathione biosynthetic process], in Brain (PMID 26408985)
- the compound analog inhibits the reaction [Scopolamine results in decreased glutathione peroxidase activity], in Brain (PMID 26408985)
- the compound analog inhibits the reaction [Scopolamine results in increased lipid catabolic process], in Brain (PMID 26408985)
- [2-chloroethyl ethyl sulfide affects metabolic process] which results in increased abundance of the compound, in Plasma (PMID 34534560)
- [propamocarb results in increased negative regulation of neurotransmitter secretion] which results in decreased secretion of the compound, in Serum (PMID 30251769)
- [propamocarb results in increased negative regulation of neurotransmitter secretion] which results in decreased secretion of the compound, in Colon (PMID 30251769)
- [bisphenol A affects neurotransmitter metabolic process] which results in increased abundance of the compound, in Hippocampus (PMID 32027964)
- [Deferoxamine results in decreased neurotransmitter secretion] which results in decreased abundance of the compound, in Cerebral Cortex (PMID 39643152)
- the compound results in increased positive regulation of cytosolic calcium ion concentration, in Neurons, Hybrid Cells (PMID 28774849)
- 5,7-dimethoxycoumarin inhibits the reaction [[[Vincristine affects regulation of neurotransmitter secretion] which affects positive regulation of serotonin secretion] which results in increased secretion of and results in increased abundance of the compound], in Frontal Lobe, Hippocampus (PMID 37920212)
- [[Vincristine affects regulation of neurotransmitter secretion] which affects positive regulation of serotonin secretion] which results in increased secretion of and results in increased abundance of the compound, in Frontal Lobe, Hippocampus (PMID 37920212)
- [4-(4-(3-adamantan-1-ylureido)cyclohexyloxy)benzoic acid co-treated with Dietary Fats] inhibits the reaction [6,7-dichloro-1H-indole-2,3-dione 3-oxime inhibits the reaction [the compound results in increased positive regulation of vasoconstriction]], in Coronary Vessels (PMID 25724490)
- 4-(4-(3-adamantan-1-ylureido)cyclohexyloxy)benzoic acid inhibits the reaction [Dietary Fats inhibits the reaction [Acetylcholine inhibits the reaction [the compound results in increased positive regulation of vasoconstriction]]], in Coronary Vessels (PMID 25724490)
- 4-(4-(3-adamantan-1-ylureido)cyclohexyloxy)benzoic acid inhibits the reaction [Dietary Fats inhibits the reaction [Nitroprusside inhibits the reaction [the compound results in increased positive regulation of vasoconstriction]]], in Coronary Vessels (PMID 25724490)
- 4-(4-(3-adamantan-1-ylureido)cyclohexyloxy)benzoic acid inhibits the reaction [Dietary Fats inhibits the reaction [NS 1619 inhibits the reaction [the compound results in increased positive regulation of vasoconstriction]]], in Coronary Vessels (PMID 25724490)
- 6,7-dichloro-1H-indole-2,3-dione 3-oxime inhibits the reaction [the compound results in increased positive regulation of vasoconstriction], in Coronary Vessels (PMID 25724490)
- Acetylcholine inhibits the reaction [the compound results in increased positive regulation of vasoconstriction], in Coronary Vessels (PMID 25724490)
- Dietary Fats inhibits the reaction [Acetylcholine inhibits the reaction [the compound results in increased positive regulation of vasoconstriction]], in Coronary Vessels (PMID 25724490)
- Dietary Fats inhibits the reaction [Nitroprusside inhibits the reaction [the compound results in increased positive regulation of vasoconstriction]], in Coronary Vessels (PMID 25724490)
- Dietary Fats inhibits the reaction [NS 1619 inhibits the reaction [the compound results in increased positive regulation of vasoconstriction]], in Coronary Vessels (PMID 25724490)
- Nitroprusside inhibits the reaction [the compound results in increased positive regulation of vasoconstriction], in Coronary Vessels (PMID 25724490)
- N-methylsulfonyl-6-(2-propargyloxyphenyl)hexanamide inhibits the reaction [Acetylcholine inhibits the reaction [the compound results in increased positive regulation of vasoconstriction]], in Coronary Vessels (PMID 25724490)
- NS 1619 inhibits the reaction [the compound results in increased positive regulation of vasoconstriction], in Coronary Vessels (PMID 25724490)
- the compound results in increased positive regulation of vasoconstriction, in Coronary Vessels (PMID 25724490)
- [KT 5720 co-treated with the compound] results in increased P-type sodium:potassium-exchanging transporter activity, in Brain, Synaptosomes (PMID 36104498)
- the compound results in increased P-type sodium:potassium-exchanging transporter activity, in Brain, Synaptosomes (PMID 36104498)
- the compound analog inhibits the reaction [Scopolamine results in increased reactive oxygen species biosynthetic process], in Brain (PMID 26408985)
- [Meloxicam results in decreased response to formaldehyde] which results in decreased abundance of the compound, in Brain (PMID 28422384)
- [Diethylhexyl Phthalate affects serotonin biosynthetic process] which results in decreased abundance of the compound, in Brain (PMID 32303808)
- Diethylhexyl Phthalate promotes the reaction [[[Streptozocin co-treated with Dietary Fats co-treated with Dietary Sugars] affects serotonin biosynthetic process] which results in decreased abundance of the compound], in Brain (PMID 32303808)
- [Methamphetamine results in decreased serotonin biosynthetic process] which results in decreased abundance of the compound, in Frontal Lobe (PMID 24072398)
- [[Streptozocin co-treated with Dietary Fats co-treated with Dietary Sugars] affects serotonin biosynthetic process] which results in decreased abundance of the compound, in Brain (PMID 32303808)
- [Arsenic Trioxide results in decreased serotonin biosynthetic process from tryptophan] which results in decreased abundance of the compound, in Cerebrum (PMID 23392890)
- [Arsenic Trioxide results in decreased serotonin biosynthetic process from tryptophan] which results in decreased abundance of the compound, in Cerebellum (PMID 23392890)
- Taurine inhibits the reaction [[Arsenic Trioxide results in decreased serotonin biosynthetic process from tryptophan] which results in decreased abundance of the compound], in Cerebellum (PMID 23392890)
- [1-Methyl-4-phenyl-1,2,3,6-tetrahydropyridine affects serotonin metabolic process] which results in decreased abundance of the compound, in Substantia Nigra (PMID 28978077)
- [1-Methyl-4-phenyl-1,2,3,6-tetrahydropyridine affects serotonin metabolic process] which results in decreased abundance of the compound, in Hippocampus (PMID 28978077)
- [Allura Red AC Dye affects serotonin metabolic process] which results in increased abundance of the compound, in Colon (PMID 36539404)
- Allura Red AC Dye promotes the reaction [[Dextran Sulfate affects serotonin metabolic process] which results in increased abundance of the compound], in Colon (PMID 36539404)
- alpha-phenyl-1-(2-phenylethyl)-4-piperidinemethanol affects the reaction [[p-Chloroamphetamine affects serotonin metabolic process] which affects the abundance of the compound], in Hypothalamus (PMID 32437895)
- alpha-phenyl-1-(2-phenylethyl)-4-piperidinemethanol affects the reaction [[p-Chloroamphetamine affects serotonin metabolic process] which affects the abundance of the compound metabolite], in Hypothalamus (PMID 32437895)
- AM 1241 inhibits the reaction [[1-Methyl-4-phenyl-1,2,3,6-tetrahydropyridine affects serotonin metabolic process] which results in decreased abundance of the compound], in Substantia Nigra (PMID 28978077)
- AM 1241 inhibits the reaction [[1-Methyl-4-phenyl-1,2,3,6-tetrahydropyridine affects serotonin metabolic process] which results in decreased abundance of the compound], in Hippocampus (PMID 28978077)
- [Amphetamine affects serotonin metabolic process] which results in decreased abundance of the compound, in Hippocampus (PMID 31729632)
- [Amphetamine affects serotonin metabolic process] which results in decreased abundance of the compound, in Corpus Striatum (PMID 31729632)
- [bisphenol A affects serotonin metabolic process] which results in decreased abundance of the compound, in Placenta (PMID 32071231)
- [bisphenol F affects serotonin metabolic process] which results in decreased abundance of the compound, in Prefrontal Cortex (PMID 38266696)
- [bisphenol F affects serotonin metabolic process] which results in decreased abundance of the compound, in Hippocampus (PMID 38266696)
- [bisphenol S affects serotonin metabolic process] which results in decreased abundance of the compound, in Placenta (PMID 32071231)
- Carbidopa inhibits the reaction [[Carbon Tetrachloride affects serotonin metabolic process] which results in increased abundance of the compound], in Liver (PMID 35202708)
- Carbidopa inhibits the reaction [[Cisplatin affects serotonin metabolic process] which results in increased abundance of the compound], in Kidney (PMID 34560070)
- carbidopa, levodopa drug combination inhibits the reaction [[Rotenone affects serotonin metabolic process] which results in decreased abundance of the compound], in Brain (PMID 31820278)
- Carbidopa promotes the reaction [sarpogrelate inhibits the reaction [[Carbon Tetrachloride affects serotonin metabolic process] which results in increased abundance of the compound]], in Liver (PMID 35202708)
- [Carbon Tetrachloride affects serotonin metabolic process] which results in increased abundance of the compound, in Liver (PMID 35202708)
- [Cisplatin affects serotonin metabolic process] which results in increased abundance of the compound, in Kidney (PMID 34560070)
- [Curcumin co-treated with Niacin co-treated with ZM 241385] inhibits the reaction [[Rotenone affects serotonin metabolic process] which results in decreased abundance of the compound], in Brain (PMID 31820278)
- Curcumin inhibits the reaction [[Rotenone affects serotonin metabolic process] which results in decreased abundance of the compound], in Brain (PMID 31820278)
- [Dextran Sulfate affects serotonin metabolic process] which results in increased abundance of the compound, in Colon (PMID 36539404)
- [Glucose affects serotonin metabolic process] which results in increased abundance of the compound, in Islets of Langerhans (PMID 40638403)
- [Isotretinoin affects serotonin metabolic process] which results in decreased abundance of the compound, in Hippocampus (PMID 27606422)
- [[manganese chloride results in increased abundance of Manganese] which affects serotonin metabolic process] which results in decreased abundance of the compound, in Neostriatum (PMID 37598760)
- [Methamphetamine results in increased serotonin metabolic process] which results in decreased abundance of the compound, in Corpus Striatum (PMID 26283213)
- Niacin inhibits the reaction [[Rotenone affects serotonin metabolic process] which results in decreased abundance of the compound], in Brain (PMID 31820278)
- [p-Chloroamphetamine affects serotonin metabolic process] which affects the abundance of the compound, in Hypothalamus (PMID 32437895)
- [p-Chloroamphetamine affects serotonin metabolic process] which affects the abundance of the compound, in Hippocampus (PMID 32437895)
- [p-Chloroamphetamine affects serotonin metabolic process] which affects the abundance of the compound, in Prefrontal Cortex (PMID 32437895)
- [p-Chloroamphetamine affects serotonin metabolic process] which affects the abundance of the compound metabolite, in Hypothalamus (PMID 32437895)
- [p-Chloroamphetamine affects serotonin metabolic process] which affects the abundance of the compound metabolite, in Hippocampus (PMID 32437895)
- [p-Chloroamphetamine affects serotonin metabolic process] which affects the abundance of the compound metabolite, in Prefrontal Cortex (PMID 32437895)
- PRKCD protein affects the reaction [[p-Chloroamphetamine affects serotonin metabolic process] which affects the abundance of the compound], in Hypothalamus (PMID 32437895)
- PRKCD protein affects the reaction [[p-Chloroamphetamine affects serotonin metabolic process] which affects the abundance of the compound metabolite], in Hypothalamus (PMID 32437895)
- [Reserpine affects serotonin metabolic process] which results in decreased abundance of the compound, in Cerebral Cortex (PMID 31926196)
- [Reserpine affects serotonin metabolic process] which results in decreased abundance of the compound, in Spinal Cord (PMID 31926196)
- [Rotenone affects serotonin metabolic process] which results in decreased abundance of the compound, in Brain (PMID 31820278)
- rottlerin affects the reaction [[p-Chloroamphetamine affects serotonin metabolic process] which affects the abundance of the compound], in Hypothalamus (PMID 32437895)
- rottlerin affects the reaction [[p-Chloroamphetamine affects serotonin metabolic process] which affects the abundance of the compound metabolite], in Hypothalamus (PMID 32437895)
- [sarpogrelate co-treated with Carbidopa] inhibits the reaction [[Cisplatin affects serotonin metabolic process] which results in increased abundance of the compound], in Kidney (PMID 34560070)
- sarpogrelate inhibits the reaction [[Carbon Tetrachloride affects serotonin metabolic process] which results in increased abundance of the compound], in Liver (PMID 35202708)
- sarpogrelate inhibits the reaction [[Cisplatin affects serotonin metabolic process] which results in increased abundance of the compound], in Kidney (PMID 34560070)
- sarpogrelate promotes the reaction [Carbidopa inhibits the reaction [[Carbon Tetrachloride affects serotonin metabolic process] which results in increased abundance of the compound]], in Liver (PMID 35202708)
- SLC6A4 protein affects the reaction [Allura Red AC Dye promotes the reaction [[Dextran Sulfate affects serotonin metabolic process] which results in increased abundance of the compound]], in Colon (PMID 36539404)
- [Tacrolimus affects serotonin metabolic process] which results in decreased abundance of the compound, in Hippocampus (PMID 27606422)
- ZM 241385 inhibits the reaction [[Rotenone affects serotonin metabolic process] which results in decreased abundance of the compound], in Brain (PMID 31820278)
- capsazepine inhibits the reaction [Vincristine promotes the reaction [the compound results in increased transmission of nerve impulse]], in Jejunum, Mesentery, Neurons (PMID 38458354)
- the compound results in increased transmission of nerve impulse, in Jejunum, Mesentery, Neurons (PMID 38458354)
- Vincristine promotes the reaction [the compound results in increased transmission of nerve impulse], in Jejunum, Mesentery, Neurons (PMID 38458354)
- arachidonyl-2-chloroethylamide inhibits the reaction [Dinitrofluorobenzene promotes the reaction [the compound results in increased vasoconstriction]], in Trachea (PMID 27216000)
- Atropine inhibits the reaction [Dinitrofluorobenzene promotes the reaction [the compound results in increased vasoconstriction]], in Trachea (PMID 27216000)
- Atropine inhibits the reaction [the compound results in increased vasoconstriction], in Trachea (PMID 27216000)
- Dinitrofluorobenzene promotes the reaction [the compound results in increased vasoconstriction], in Trachea (PMID 27216000)
- Particulate Matter promotes the reaction [the compound results in increased vasoconstriction], in Aorta (PMID 30963444)
- the compound results in increased vasoconstriction, in Mesenteric Arteries (PMID 16148609)
- the compound results in increased vasoconstriction, in Aorta (PMID 30963444, 35247710)
- the compound results in increased vasoconstriction, in Trachea (PMID 27216000)
- Tetrodotoxin inhibits the reaction [Dinitrofluorobenzene promotes the reaction [the compound results in increased vasoconstriction]], in Trachea (PMID 27216000)
- [TLR3 protein affects the susceptibility to [Air Pollutants results in increased abundance of Particulate Matter]] affects the reaction [the compound results in increased vasoconstriction], in Aorta (PMID 35247710)

Compound: Serotonin (MeSH D012701)
